MNXR117203: tRNA (cytidine(32)/guanosine(34)-2'-O)-methyltransferase

Reaction: S-adenosyl-L-homocysteine (MNXM1102167) + a 2'-O-methylguanosine34 in tRNA (MNXM148706) + H(+) (MNXM1) = S-adenosyl-L-methionine (MNXM1363767) + a guanosine34 in tRNA (MNXM148798)
Mass and charge balanced.
EC numbers: 2.1.1.205 (tRNA (cytidine(32)/guanosine(34)-2'-O)-methyltransferase)

The same reaction in each source database:
- MetaCyc RXN-11868: S-adenosyl-L-methionine + a guanosine34 in tRNA => a 2'-O-methylguanosine34 in tRNA + S-adenosyl-L-homocysteine + H+
